A compound

Reactions:
2 4-Sulfanylbutanoate + NAD+ <=> this compound + NADH + H+ (R11876, EC 1.8.1.20)

The compound described above: 4,4'-Disulfanediyldibutanoate
KEGG compound C21737
